Reaction: 4 ATP + 4 H2O + 4 L-Glutamine + Adenosyl cobyrinate a,c diamide <-> 4 ADP + 4 Phosphate + 4 L-Glutamate + Adenosyl cobyrinate hexaamide (SABIO-RK)